OPTN (optineurin)
Signalling relations curated in SPIKE. Organism: Homo sapiens.

Upstream: MYC inhibits (-) OPTN by transcription regulation. MYC putative target genes [Zeller 2006, PMID 17093053]
Interacts with: FTSJ1 (IP) [PMID 17353931]; DLST (Y2H) [PMID 16169070]; HLA-B (IP) [PMID 17353931]; IKBKE (IP) [PMID 17353931]; FSD1 (Y2H) [PMID 16169070]; TBK1 (IP) [PMID 18307994]; KDR (IP) [PMID 17222790]; VEGFA [PMID 17222790]; ATG5 (IP) [PMID 17353931]; WASHC3 (Y2H) [PMID 16189514]; RNF11 (IP) [PMID 15231748, 16189514]; RAB8A (IP) [PMID 11137014, 16189514]; PAG1 (Y2H) [PMID 11940655]; OPTN (Y2H) [PMID 16169070]; OPTN (Y2H) [PMID 16169070]; TBC1D17 (IP) [PMID 16189514]; HTT (IP) [PMID 11137014, 16713569]; TRAF6 (IP) [PMID 17353931]; TRAF1 [PMID 14743216]; TRAF2 [PMID 14743216]; TNFRSF1A [PMID 14743216]